1,6-anhydro-N-acetylmuramate degradation in Rhodopseudomonas palustris (strain BisB18)

Class: Amino-sugar metabolism

Member: Anhydro-N-acetylmuramic acid kinase, gene anmK (RPC_2844), UniProt Q213P4, EC 2.7.1.170
  1,6-anhydro-N-acetyl-beta-muramate + ATP + H2O = N-acetyl-D-muramate 6-phosphate + ADP + H(+) [RHEA:24952]
  Function: Catalyzes the specific phosphorylation of 1,6-anhydro-N-acetylmuramic acid (anhMurNAc) with the simultaneous cleavage of the 1,6-anhydro ring, generating MurNAc-6-P. Is required for the utilization of anhMurNAc either imported from the medium or derived from its own cell wall murein, and thus plays a role in cell wall recycling.
  Evidence for the pathway: by sequence model
